YBR197C (SGD:S000000401)
Organism: Saccharomyces cerevisiae S288C
Type: Gene Ontology causal activity model

Annotated activities:
- YBR197C has no recorded biological process [GO_REF:0000015]
- YBR197C has no recorded molecular function [GO_REF:0000015]
Other statements:
- YBR197C (located in cytoplasm) [PMID 22842922]
- YBR197C (located in nucleus) [PMID 22842922]